Pathway figure: 12(S)-HETE/GPR31 Signaling Pathways
Paper: Unraveling the role of 12- and 20-HETE in cardiac pathophysiology: G-protein coupled receptors, pharmacological inhibitors and transgenic approaches. Jonathan V. Pascale, et al. J Cardiovasc Pharmacol. ;77(6):707-717. PMC8523029, F1
Automatic matches of the figure's words to Homo sapiens gene names (unchecked): GPR31, TF, RHO

Caption: The 12(S)-HETE receptor (GPR31) is Gαi/o coupled and inhibits adenylate cyclase from converting ATP to cAMP. This action causes the reassociation of the regulatory subunits of PKA to its catalytic subunits, inhibiting the kinase activity of PKA. RAF, a member of the MAPK pathway, is capable of being inhibited through phosphorylation by PKA. RAF has been shown to phosphorylate MEK which subsequently activates ERK1/2 which can translocate to the nucleus and promotes gene expression through the activation of nuclear transcription factors. Additionally, RAF has also been shown to induce NF-кB through MEKK1 which also promotes gene expression. Additionally, through alterations of RAF activity, 12(S)-HETE acting on GPR31 may also exert an inhibitory effect on ROCK and MYPT1 related signaling. Lastly, the Gβγ effects of GPCRs like GPR31 have been demonstrated to influence intracellular calcium levels as well as drive PI3K/AKT signaling pathways with downstream consequences to alter gene expression. It is still unknown how the pairing of 12(S)-HETE and GPR31 alters the activation of the large conductance K channels (BKCa).
